Reactions and enzymes of one metabolic pathway
1. geranylgeranyl diphosphate = taxa-4,11-diene + diphosphate
   enzyme: taxadiene synthase (EC 4.2.3.17)
   note: natural substrates
   ids: KEGG R06305; MetaCyc 4.2.3.17-RXN; BRENDA BR44341
Gene names in square brackets are Swiss-Prot proteins with that EC number.

Pathway: taxadiene biosynthesis (engineered) (MetaCyc pathway; reactions matched in BKMS-react)